Pathway: lipid IV(A) biosynthesis
Organism: Burkholderia pseudomallei (strain K96243)

Class: Glycolipid biosynthesis

Sub-pathway: lipid IV(A) from (3R)-3-hydroxytetradecanoyl-[acyl-carrier-protein] and UDP-N-acetyl-alpha-D-glucosamine
Step 1 of 6: Acyl-[acyl-carrier-protein]--UDP-N-acetylglucosamine O-acyltransferase, gene lpxA (BPSL2147), UniProt Q63T24, EC 2.3.1.129
  a (3R)-hydroxyacyl-[ACP] + UDP-N-acetyl-alpha-D-glucosamine = a UDP-3-O-[(3R)-3-hydroxyacyl]-N-acetyl-alpha-D-glucosamine + holo-[ACP] [RHEA:67812]
  Location: Cytoplasm
  Evidence for the pathway: by sequence model
Step 2 of 6: UDP-3-O-acyl-N-acetylglucosamine deacetylase, gene lpxC (BPSL3018), UniProt Q63QK4, EC 3.5.1.108
  a UDP-3-O-[(3R)-3-hydroxyacyl]-N-acetyl-alpha-D-glucosamine + H2O = a UDP-3-O-[(3R)-3-hydroxyacyl]-alpha-D-glucosamine + acetate [RHEA:67816]
  Cofactors: Zn(2+)
  Evidence for the pathway: by sequence model
Step 6 of 6: Tetraacyldisaccharide 4'-kinase, gene lpxK (BPSL0878), UniProt Q63WL3, EC 2.7.1.130
  a lipid A disaccharide + ATP = a lipid IVA + ADP + H(+) [RHEA:67840]
  Evidence for the pathway: by sequence model
